Reactions with no subsystem in Rhodotorula toruloides (part 5 of 20)
Subsystem of rhto, a genome-scale metabolic model of Rhodotorula toruloides. It holds 2946 reactions and 324 genes.

649. phosphatidate (1-16:0, 2-18:3) transport, lipid particle-ER membrane (t_1212)
   phosphatidate (1-16:0, 2-18:3) [lipid particle] <=> phosphatidate (1-16:0, 2-18:3) [endoplasmic reticulum membrane]

650. phosphatidate (1-16:0, 2-18:3) transport, ER membrane-mitochondrial membrane (t_1223)
   phosphatidate (1-16:0, 2-18:3) [endoplasmic reticulum membrane] <=> phosphatidate (1-16:0, 2-18:3) [mitochondrial membrane]

651. phosphatidate (1-16:0, 2-18:3) transport, ER membrane-Golgi membrane (t_1268)
   phosphatidate (1-16:0, 2-18:3) [endoplasmic reticulum membrane] <=> phosphatidate (1-16:0, 2-18:3) [Golgi membrane]

652. phosphatidate (1-16:0, 2-18:3) transport, ER membrane-vacuolar membrane (t_1304)
   phosphatidate (1-16:0, 2-18:3) [endoplasmic reticulum membrane] <=> phosphatidate (1-16:0, 2-18:3) [vacuolar membrane]

653. PA phosphatase (1-16:0, 2-18:3), vacuolar membrane (t_0229)
   phosphatidate (1-16:0, 2-18:3) + H2O => diglyceride (1-16:0, 2-18:3) + phosphate  (vacuolar membrane)
   Genes: RHTO_06122

654. phosphatidate (1-16:0, 2-18:3) transport, cell envelope-ER membrane (t_1385)
   phosphatidate (1-16:0, 2-18:3) [cell envelope] <=> phosphatidate (1-16:0, 2-18:3) [endoplasmic reticulum membrane]

655. ethanolaminephosphotransferase (1-16:0, 2-18:3), ER membrane (t_0431)
   diglyceride (1-16:0, 2-18:3) + CDP-ethanolamine => phosphatidylethanolamine (1-16:0, 2-18:3) + H+ + CMP  (endoplasmic reticulum membrane)
   Genes: RHTO_06571

656. PE methyltransferase (1-16:0, 2-18:3), ER membrane (t_0395)
   phosphatidylethanolamine (1-16:0, 2-18:3) + S-adenosyl-L-methionine => phosphatidyl-N-methylethanolamine (1-16:0, 2-18:3) + H+ + S-adenosyl-L-homocysteine  (endoplasmic reticulum membrane)
   Genes: RHTO_03783

657. phosphatidyl-N-methylethanolamine methyltransferase (1-16:0, 2-18:3), ER membrane (t_0404)
   phosphatidyl-N-methylethanolamine (1-16:0, 2-18:3) + S-adenosyl-L-methionine => phosphatidyl-N,N-dimethylethanolamine (1-16:0, 2-18:3) + H+ + S-adenosyl-L-homocysteine  (endoplasmic reticulum membrane)
   Genes: RHTO_03783

658. phosphatidyl-N,N-dimethylethanolamine methyltransferase (1-16:0, 2-18:3), ER membrane (t_0413)
   phosphatidyl-N,N-dimethylethanolamine (1-16:0, 2-18:3) + S-adenosyl-L-methionine => phosphatidylcholine (1-16:0, 2-18:3) + H+ + S-adenosyl-L-homocysteine  (endoplasmic reticulum membrane)
   Genes: RHTO_03783

659. PC phospholipase B (1-16:0, 2-18:3), ER membrane (t_0800)
   phosphatidylcholine (1-16:0, 2-18:3) + H2O => linolenate + H+ + 1-acylglycerophosphocholine (16:0)  (endoplasmic reticulum membrane)
   Genes: RHTO_01001

660. 1-acylglycerophosphocholine (16:0) transport, ER membrane-lipid particle (r_3747)
   1-acylglycerophosphocholine (16:0) [endoplasmic reticulum membrane] <=> 1-acylglycerophosphocholine (16:0) [lipid particle]
   Note: Modeling reaction required for intercellular transport, gene unknown

661. phosphatidylcholine (1-16:0, 2-18:3) transport, ER membrane-lipid particle (t_1190)
   phosphatidylcholine (1-16:0, 2-18:3) [endoplasmic reticulum membrane] <=> phosphatidylcholine (1-16:0, 2-18:3) [lipid particle]

662. phosphatidylcholine (1-16:0, 2-18:3) transport, ER membrane-mitochondrial membrane (t_1250)
   phosphatidylcholine (1-16:0, 2-18:3) [endoplasmic reticulum membrane] <=> phosphatidylcholine (1-16:0, 2-18:3) [mitochondrial membrane]

663. phosphatidylcholine (1-16:0, 2-18:3) transport, ER membrane-cell envelope (t_1358)
   phosphatidylcholine (1-16:0, 2-18:3) [endoplasmic reticulum membrane] <=> phosphatidylcholine (1-16:0, 2-18:3) [cell envelope]

664. PC phospholipase B (1-16:0, 2-18:3), cell envelope (t_0809)
   phosphatidylcholine (1-16:0, 2-18:3) + H2O => linolenate + H+ + 1-acylglycerophosphocholine (16:0)  (cell envelope)
   Genes: RHTO_04785

665. PC phospholipase D (1-16:0, 2-18:3), cell envelope (t_0873)
   phosphatidylcholine (1-16:0, 2-18:3) + H2O => phosphatidate (1-16:0, 2-18:3) + choline + H+  (cell envelope)
   Genes: RHTO_04526 or RHTO_05769

666. phosphatidylethanolamine (1-16:0, 2-18:3) transport, ER membrane-lipid particle (t_1199)
   phosphatidylethanolamine (1-16:0, 2-18:3) [endoplasmic reticulum membrane] <=> phosphatidylethanolamine (1-16:0, 2-18:3) [lipid particle]

667. PE phospholipase A2 (1-16:0, 2-18:3), lipid particle (t_1079)
   phosphatidylethanolamine (1-16:0, 2-18:3) + H2O => linolenate + H+ + 1-acylglycerophosphoethanolamine (16:0)  (lipid particle)
   Genes: RHTO_07034

668. lysoPE (1-16:0) oleoyl-CoA acyltransferase, lipid particle (r_3312)
   oleoyl-CoA + 1-acylglycerophosphoethanolamine (16:0) => CoA + phosphatidylethanolamine (1-16:0, 2-18:1)  (lipid particle)
   Genes: RHTO_07037

669. PE phospholipase A2 (1-16:0, 2-18:1), lipid particle (r_3328)
   H2O + phosphatidylethanolamine (1-16:0, 2-18:1) => H+ + oleate + 1-acylglycerophosphoethanolamine (16:0)  (lipid particle)
   Genes: RHTO_07034

670. 1-acylglycerophosphoethanolamine (16:0) transport, ER membrane-lipid particle (r_3751)
   1-acylglycerophosphoethanolamine (16:0) [endoplasmic reticulum membrane] <=> 1-acylglycerophosphoethanolamine (16:0) [lipid particle]
   Note: Modeling reaction required for intercellular transport, gene unknown

671. lysoPE (1-16:0) linoleoyl-CoA acyltransferase, lipid particle (t_1063)
   linoleoyl-CoA + 1-acylglycerophosphoethanolamine (16:0) => phosphatidylethanolamine (1-16:0, 2-18:2) + CoA  (lipid particle)
   Genes: RHTO_07037

672. PE phospholipase A2 (1-16:0, 2-18:2), lipid particle (t_1075)
   phosphatidylethanolamine (1-16:0, 2-18:2) + H2O => linoleate + H+ + 1-acylglycerophosphoethanolamine (16:0)  (lipid particle)
   Genes: RHTO_07034

673. lysoPE (1-16:0) linolenoyl-CoA acyltransferase, lipid particle (t_1067)
   linolenoyl-CoA + 1-acylglycerophosphoethanolamine (16:0) => phosphatidylethanolamine (1-16:0, 2-18:3) + CoA  (lipid particle)
   Genes: RHTO_07037

674. phosphatidylethanolamine (1-16:0, 2-18:2) transport, ER membrane-lipid particle (t_1195)
   phosphatidylethanolamine (1-16:0, 2-18:2) [endoplasmic reticulum membrane] <=> phosphatidylethanolamine (1-16:0, 2-18:2) [lipid particle]

675. phosphatidylethanolamine (1-16:0, 2-18:1) transport, ER membrane-lipid particle (r_3743)
   phosphatidylethanolamine (1-16:0, 2-18:1) [endoplasmic reticulum membrane] <=> phosphatidylethanolamine (1-16:0, 2-18:1) [lipid particle]
   Note: Modeling reaction required for intercellular transport, gene unknown

676. phosphatidylethanolamine (1-16:0, 2-18:3) transport, mitochondrial membrane-ER membrane (t_1241)
   phosphatidylethanolamine (1-16:0, 2-18:3) [mitochondrial membrane] <=> phosphatidylethanolamine (1-16:0, 2-18:3) [endoplasmic reticulum membrane]

677. phosphatidylethanolamine (1-16:0, 2-18:3) transport, Golgi membrane-ER membrane (t_1295)
   phosphatidylethanolamine (1-16:0, 2-18:3) [Golgi membrane] <=> phosphatidylethanolamine (1-16:0, 2-18:3) [endoplasmic reticulum membrane]

678. phosphatidylethanolamine (1-16:0, 2-18:3) transport, vacuolar membrane-ER membrane (t_1331)
   phosphatidylethanolamine (1-16:0, 2-18:3) [vacuolar membrane] <=> phosphatidylethanolamine (1-16:0, 2-18:3) [endoplasmic reticulum membrane]

679. phosphatidylethanolamine (1-16:0, 2-18:3) transport, ER membrane-cell envelope (t_1367)
   phosphatidylethanolamine (1-16:0, 2-18:3) [endoplasmic reticulum membrane] <=> phosphatidylethanolamine (1-16:0, 2-18:3) [cell envelope]

680. PE phospholipase B (1-16:0, 2-18:3), cell envelope (t_0822)
   phosphatidylethanolamine (1-16:0, 2-18:3) + H2O => linolenate + H+ + 1-acylglycerophosphoethanolamine (16:0)  (cell envelope)
   Genes: RHTO_04785

681. cholinephosphotransferase (1-16:0, 2-18:3), ER membrane (t_0440)
   diglyceride (1-16:0, 2-18:3) + CDP-choline => phosphatidylcholine (1-16:0, 2-18:3) + H+ + CMP  (endoplasmic reticulum membrane)
   Genes: RHTO_00276

682. diglyceride (1-16:0, 2-18:3) transport, ER membrane-Golgi membrane (t_1259)
   diglyceride (1-16:0, 2-18:3) [endoplasmic reticulum membrane] <=> diglyceride (1-16:0, 2-18:3) [Golgi membrane]

683. 1-acyl-sn-glycerol-3-phosphate acyltransferase (1-18:0, 2-18:3), ER membrane (t_0203)
   linolenoyl-CoA + 1-acyl-sn-glycerol 3-phosphate (18:0) => phosphatidate (1-18:0, 2-18:3) + CoA  (endoplasmic reticulum membrane)
   Genes: RHTO_06718

684. PA phosphatase (1-18:0, 2-18:3), ER membrane (t_0221)
   phosphatidate (1-18:0, 2-18:3) + H2O => diglyceride (1-18:0, 2-18:3) + phosphate  (endoplasmic reticulum membrane)
   Genes: RHTO_04894

685. diacylglycerol acyltransferase (1-18:0, 2-18:3, 3-16:0), ER membrane (t_0239)
   diglyceride (1-18:0, 2-18:3) + palmitoyl-CoA => triglyceride (1-18:0, 2-18:3, 3-16:0) + CoA  (endoplasmic reticulum membrane)
   Genes: RHTO_00726 or RHTO_01962

686. diacylglycerol acyltransferase (1-18:0, 2-18:3, 3-18:0), ER membrane (t_0246)
   diglyceride (1-18:0, 2-18:3) + stearoyl-CoA => triglyceride (1-18:0, 2-18:3, 3-18:0) + CoA  (endoplasmic reticulum membrane)
   Genes: RHTO_00726 or RHTO_01962

687. DAG kinase (1-18:0, 2-18:3), ER membrane (t_0423)
   diglyceride (1-18:0, 2-18:3) + CTP => phosphatidate (1-18:0, 2-18:3) + H+ + CDP  (endoplasmic reticulum membrane)
   Genes: RHTO_06970

688. CDP-diacylglycerol syntase (1-18:0, 2-18:3), ER membrane (t_0292)
   phosphatidate (1-18:0, 2-18:3) + H+ + CTP <=> CDP-diacylglycerol (1-18:0, 2-18:3, 3-16:0) + diphosphate  (endoplasmic reticulum membrane)
   Genes: RHTO_01718

689. CDP-diacylglycerol syntase (1-18:0, 2-18:3), ER membrane (t_0301)
   phosphatidate (1-18:0, 2-18:3) + H+ + CTP <=> CDP-diacylglycerol (1-18:0, 2-18:3, 3-18:0) + diphosphate  (endoplasmic reticulum membrane)
   Genes: RHTO_01718

690. phosphatidate (1-18:0, 2-18:3) transport, lipid particle-ER membrane (t_1213)
   phosphatidate (1-18:0, 2-18:3) [lipid particle] <=> phosphatidate (1-18:0, 2-18:3) [endoplasmic reticulum membrane]

691. phosphatidate (1-18:0, 2-18:3) transport, ER membrane-mitochondrial membrane (t_1224)
   phosphatidate (1-18:0, 2-18:3) [endoplasmic reticulum membrane] <=> phosphatidate (1-18:0, 2-18:3) [mitochondrial membrane]

692. phosphatidate (1-18:0, 2-18:3) transport, ER membrane-Golgi membrane (t_1269)
   phosphatidate (1-18:0, 2-18:3) [endoplasmic reticulum membrane] <=> phosphatidate (1-18:0, 2-18:3) [Golgi membrane]

693. phosphatidate (1-18:0, 2-18:3) transport, ER membrane-vacuolar membrane (t_1305)
   phosphatidate (1-18:0, 2-18:3) [endoplasmic reticulum membrane] <=> phosphatidate (1-18:0, 2-18:3) [vacuolar membrane]

694. PA phosphatase (1-18:0, 2-18:3), vacuolar membrane (t_0230)
   phosphatidate (1-18:0, 2-18:3) + H2O => diglyceride (1-18:0, 2-18:3) + phosphate  (vacuolar membrane)
   Genes: RHTO_06122

695. phosphatidate (1-18:0, 2-18:3) transport, cell envelope-ER membrane (t_1386)
   phosphatidate (1-18:0, 2-18:3) [cell envelope] <=> phosphatidate (1-18:0, 2-18:3) [endoplasmic reticulum membrane]

696. ethanolaminephosphotransferase (1-18:0, 2-18:3), ER membrane (t_0432)
   diglyceride (1-18:0, 2-18:3) + CDP-ethanolamine => phosphatidylethanolamine (1-18:0, 2-18:3) + H+ + CMP  (endoplasmic reticulum membrane)
   Genes: RHTO_06571

697. PE methyltransferase (1-18:0, 2-18:3), ER membrane (t_0396)
   phosphatidylethanolamine (1-18:0, 2-18:3) + S-adenosyl-L-methionine => phosphatidyl-N-methylethanolamine (1-18:0, 2-18:3) + H+ + S-adenosyl-L-homocysteine  (endoplasmic reticulum membrane)
   Genes: RHTO_03783

698. phosphatidyl-N-methylethanolamine methyltransferase (1-18:0, 2-18:3), ER membrane (t_0405)
   phosphatidyl-N-methylethanolamine (1-18:0, 2-18:3) + S-adenosyl-L-methionine => phosphatidyl-N,N-dimethylethanolamine (1-18:0, 2-18:3) + H+ + S-adenosyl-L-homocysteine  (endoplasmic reticulum membrane)
   Genes: RHTO_03783

699. phosphatidyl-N,N-dimethylethanolamine methyltransferase (1-18:0, 2-18:3), ER membrane (t_0414)
   phosphatidyl-N,N-dimethylethanolamine (1-18:0, 2-18:3) + S-adenosyl-L-methionine => phosphatidylcholine (1-18:0, 2-18:3) + H+ + S-adenosyl-L-homocysteine  (endoplasmic reticulum membrane)
   Genes: RHTO_03783

700. PC phospholipase B (1-18:0, 2-18:3), ER membrane (t_0801)
   phosphatidylcholine (1-18:0, 2-18:3) + H2O => linolenate + H+ + 1-acylglycerophosphocholine (18:0)  (endoplasmic reticulum membrane)
   Genes: RHTO_01001

701. 1-acylglycerophosphocholine (18:0) transport, ER membrane-lipid particle (r_3749)
   1-acylglycerophosphocholine (18:0) [endoplasmic reticulum membrane] <=> 1-acylglycerophosphocholine (18:0) [lipid particle]
   Note: Modeling reaction required for intercellular transport, gene unknown

702. phosphatidylcholine (1-18:0, 2-18:3) transport, ER membrane-lipid particle (t_1191)
   phosphatidylcholine (1-18:0, 2-18:3) [endoplasmic reticulum membrane] <=> phosphatidylcholine (1-18:0, 2-18:3) [lipid particle]

703. phosphatidylcholine (1-18:0, 2-18:3) transport, ER membrane-mitochondrial membrane (t_1251)
   phosphatidylcholine (1-18:0, 2-18:3) [endoplasmic reticulum membrane] <=> phosphatidylcholine (1-18:0, 2-18:3) [mitochondrial membrane]

704. phosphatidylcholine (1-18:0, 2-18:3) transport, ER membrane-cell envelope (t_1359)
   phosphatidylcholine (1-18:0, 2-18:3) [endoplasmic reticulum membrane] <=> phosphatidylcholine (1-18:0, 2-18:3) [cell envelope]

705. PC phospholipase B (1-18:0, 2-18:3), cell envelope (t_0810)
   phosphatidylcholine (1-18:0, 2-18:3) + H2O => linolenate + H+ + 1-acylglycerophosphocholine (18:0)  (cell envelope)
   Genes: RHTO_04785

706. PC phospholipase D (1-18:0, 2-18:3), cell envelope (t_0874)
   phosphatidylcholine (1-18:0, 2-18:3) + H2O => phosphatidate (1-18:0, 2-18:3) + choline + H+  (cell envelope)
   Genes: RHTO_04526 or RHTO_05769

707. phosphatidylethanolamine (1-18:0, 2-18:3) transport, ER membrane-lipid particle (t_1200)
   phosphatidylethanolamine (1-18:0, 2-18:3) [endoplasmic reticulum membrane] <=> phosphatidylethanolamine (1-18:0, 2-18:3) [lipid particle]

708. PE phospholipase A2 (1-18:0, 2-18:3), lipid particle (t_1080)
   phosphatidylethanolamine (1-18:0, 2-18:3) + H2O => linolenate + H+ + 1-acylglycerophosphoethanolamine (18:0)  (lipid particle)
   Genes: RHTO_07034

709. lysoPE (1-18:0) oleoyl-CoA acyltransferase, lipid particle (r_3314)
   oleoyl-CoA + 1-acylglycerophosphoethanolamine (18:0) => CoA + phosphatidylethanolamine (1-18:0, 2-18:1)  (lipid particle)
   Genes: RHTO_07037

710. PE phospholipase A2 (1-18:0, 2-18:1), lipid particle (r_3330)
   H2O + phosphatidylethanolamine (1-18:0, 2-18:1) => H+ + oleate + 1-acylglycerophosphoethanolamine (18:0)  (lipid particle)
   Genes: RHTO_07034

711. 1-acylglycerophosphoethanolamine (18:0) transport, ER membrane-lipid particle (r_3753)
   1-acylglycerophosphoethanolamine (18:0) [endoplasmic reticulum membrane] <=> 1-acylglycerophosphoethanolamine (18:0) [lipid particle]
   Note: Modeling reaction required for intercellular transport, gene unknown

712. lysoPE (1-18:0) linoleoyl-CoA acyltransferase, lipid particle (t_1064)
   linoleoyl-CoA + 1-acylglycerophosphoethanolamine (18:0) => phosphatidylethanolamine (1-18:0, 2-18:2) + CoA  (lipid particle)
   Genes: RHTO_07037

713. PE phospholipase A2 (1-18:0, 2-18:2), lipid particle (t_1076)
   phosphatidylethanolamine (1-18:0, 2-18:2) + H2O => linoleate + H+ + 1-acylglycerophosphoethanolamine (18:0)  (lipid particle)
   Genes: RHTO_07034

714. lysoPE (1-18:0) linolenoyl-CoA acyltransferase, lipid particle (t_1068)
   linolenoyl-CoA + 1-acylglycerophosphoethanolamine (18:0) => phosphatidylethanolamine (1-18:0, 2-18:3) + CoA  (lipid particle)
   Genes: RHTO_07037

715. phosphatidylethanolamine (1-18:0, 2-18:2) transport, ER membrane-lipid particle (t_1196)
   phosphatidylethanolamine (1-18:0, 2-18:2) [endoplasmic reticulum membrane] <=> phosphatidylethanolamine (1-18:0, 2-18:2) [lipid particle]

716. phosphatidylethanolamine (1-18:0, 2-18:1) transport, ER membrane-lipid particle (r_3745)
   phosphatidylethanolamine (1-18:0, 2-18:1) [endoplasmic reticulum membrane] <=> phosphatidylethanolamine (1-18:0, 2-18:1) [lipid particle]
   Note: Modeling reaction required for intercellular transport, gene unknown

717. phosphatidylethanolamine (1-18:0, 2-18:3) transport, mitochondrial membrane-ER membrane (t_1242)
   phosphatidylethanolamine (1-18:0, 2-18:3) [mitochondrial membrane] <=> phosphatidylethanolamine (1-18:0, 2-18:3) [endoplasmic reticulum membrane]

718. phosphatidylethanolamine (1-18:0, 2-18:3) transport, Golgi membrane-ER membrane (t_1296)
   phosphatidylethanolamine (1-18:0, 2-18:3) [Golgi membrane] <=> phosphatidylethanolamine (1-18:0, 2-18:3) [endoplasmic reticulum membrane]

719. phosphatidylethanolamine (1-18:0, 2-18:3) transport, vacuolar membrane-ER membrane (t_1332)
   phosphatidylethanolamine (1-18:0, 2-18:3) [vacuolar membrane] <=> phosphatidylethanolamine (1-18:0, 2-18:3) [endoplasmic reticulum membrane]

720. phosphatidylethanolamine (1-18:0, 2-18:3) transport, ER membrane-cell envelope (t_1368)
   phosphatidylethanolamine (1-18:0, 2-18:3) [endoplasmic reticulum membrane] <=> phosphatidylethanolamine (1-18:0, 2-18:3) [cell envelope]

721. PE phospholipase B (1-18:0, 2-18:3), cell envelope (t_0823)
   phosphatidylethanolamine (1-18:0, 2-18:3) + H2O => linolenate + H+ + 1-acylglycerophosphoethanolamine (18:0)  (cell envelope)
   Genes: RHTO_04785

722. cholinephosphotransferase (1-18:0, 2-18:3), ER membrane (t_0441)
   diglyceride (1-18:0, 2-18:3) + CDP-choline => phosphatidylcholine (1-18:0, 2-18:3) + H+ + CMP  (endoplasmic reticulum membrane)
   Genes: RHTO_00276

723. diglyceride (1-18:0, 2-18:3) transport, ER membrane-Golgi membrane (t_1260)
   diglyceride (1-18:0, 2-18:3) [endoplasmic reticulum membrane] <=> diglyceride (1-18:0, 2-18:3) [Golgi membrane]

724. glycerol-3-phosphate acyltransferase (18:2), ER membrane (t_0184)
   linoleoyl-CoA + glycerol 3-phosphate => 1-acyl-sn-glycerol 3-phosphate (18:2) + CoA  (endoplasmic reticulum membrane)
   Genes: RHTO_03058

725. 1-acyl-sn-glycerol-3-phosphate acyltransferase (1-18:2, 2-18:1), ER membrane (t_0196)
   1-acyl-sn-glycerol 3-phosphate (18:2) + oleoyl-CoA => phosphatidate (1-18:2, 2-18:1) + CoA  (endoplasmic reticulum membrane)
   Genes: RHTO_06718

726. CDP-diacylglycerol syntase (1-18:2, 2-18:1), ER membrane (t_0285)
   phosphatidate (1-18:2, 2-18:1) + H+ + CTP <=> CDP-diacylglycerol (1-18:2, 2-18:1, 3-16:0) + diphosphate  (endoplasmic reticulum membrane)
   Genes: RHTO_01718

727. CDP-diacylglycerol syntase (1-18:2, 2-18:1), ER membrane (t_0296)
   phosphatidate (1-18:2, 2-18:1) + H+ + CTP <=> CDP-diacylglycerol (1-18:2, 2-18:1, 3-18:0) + diphosphate  (endoplasmic reticulum membrane)
   Genes: RHTO_01718

728. CDP-diacylglycerol syntase (1-18:2, 2-18:1), ER membrane (t_0304)
   phosphatidate (1-18:2, 2-18:1) + H+ + CTP <=> CDP-diacylglycerol (1-18:2, 2-18:1, 3-18:1) + diphosphate  (endoplasmic reticulum membrane)
   Genes: RHTO_01718

729. phosphatidate (1-18:2, 2-18:1) transport, ER membrane-mitochondrial membrane (t_1217)
   phosphatidate (1-18:2, 2-18:1) [endoplasmic reticulum membrane] <=> phosphatidate (1-18:2, 2-18:1) [mitochondrial membrane]

730. phosphatidate (1-18:2, 2-18:1) transport, ER membrane-Golgi membrane (t_1262)
   phosphatidate (1-18:2, 2-18:1) [endoplasmic reticulum membrane] <=> phosphatidate (1-18:2, 2-18:1) [Golgi membrane]

731. phosphatidate (1-18:2, 2-18:1) transport, ER membrane-vacuolar membrane (t_1298)
   phosphatidate (1-18:2, 2-18:1) [endoplasmic reticulum membrane] <=> phosphatidate (1-18:2, 2-18:1) [vacuolar membrane]

732. PA phosphatase (1-18:2, 2-18:1), vacuolar membrane (t_0223)
   phosphatidate (1-18:2, 2-18:1) + H2O => diglyceride (1-18:2, 2-18:1) + phosphate  (vacuolar membrane)
   Genes: RHTO_06122

733. phosphatidate (1-18:2, 2-18:1) transport, cell envelope-ER membrane (t_1379)
   phosphatidate (1-18:2, 2-18:1) [cell envelope] <=> phosphatidate (1-18:2, 2-18:1) [endoplasmic reticulum membrane]

734. 1-acyl-sn-glycerol-3-phosphate acyltransferase (1-18:2, 2-18:2), ER membrane (t_0200)
   linoleoyl-CoA + 1-acyl-sn-glycerol 3-phosphate (18:2) => phosphatidate (1-18:2, 2-18:2) + CoA  (endoplasmic reticulum membrane)
   Genes: RHTO_06718

735. PA phosphatase (1-18:2, 2-18:2), ER membrane (t_0218)
   phosphatidate (1-18:2, 2-18:2) + H2O => diglyceride (1-18:2, 2-18:2) + phosphate  (endoplasmic reticulum membrane)
   Genes: RHTO_04894

736. diacylglycerol acyltransferase (1-18:2, 2-18:2, 3-16:0), ER membrane (t_0236)
   diglyceride (1-18:2, 2-18:2) + palmitoyl-CoA => triglyceride (1-18:2, 2-18:2, 3-16:0) + CoA  (endoplasmic reticulum membrane)
   Genes: RHTO_00726 or RHTO_01962

737. diacylglycerol acyltransferase (1-18:2, 2-18:2, 3-18:0), ER membrane (t_0244)
   diglyceride (1-18:2, 2-18:2) + stearoyl-CoA => triglyceride (1-18:2, 2-18:2, 3-18:0) + CoA  (endoplasmic reticulum membrane)
   Genes: RHTO_00726 or RHTO_01962

738. diacylglycerol acyltransferase (1-18:2, 2-18:2, 3-18:1), ER membrane (t_0250)
   diglyceride (1-18:2, 2-18:2) + oleoyl-CoA => triglyceride (1-18:2, 2-18:2, 3-18:1) + CoA  (endoplasmic reticulum membrane)
   Genes: RHTO_00726 or RHTO_01962

739. diacylglycerol acyltransferase (1-18:2, 2-18:2, 3-18:2), ER membrane (t_0253)
   linoleoyl-CoA + diglyceride (1-18:2, 2-18:2) => triglyceride (1-18:2, 2-18:2, 3-18:2) + CoA  (endoplasmic reticulum membrane)
   Genes: RHTO_00726 or RHTO_01962

740. DAG kinase (1-18:2, 2-18:2), ER membrane (t_0420)
   diglyceride (1-18:2, 2-18:2) + CTP => phosphatidate (1-18:2, 2-18:2) + H+ + CDP  (endoplasmic reticulum membrane)
   Genes: RHTO_06970

741. CDP-diacylglycerol syntase (1-18:2, 2-18:2), ER membrane (t_0289)
   phosphatidate (1-18:2, 2-18:2) + H+ + CTP <=> CDP-diacylglycerol (1-18:2, 2-18:2, 3-16:0) + diphosphate  (endoplasmic reticulum membrane)
   Genes: RHTO_01718

742. CDP-diacylglycerol syntase (1-18:2, 2-18:2), ER membrane (t_0299)
   phosphatidate (1-18:2, 2-18:2) + H+ + CTP <=> CDP-diacylglycerol (1-18:2, 2-18:2, 3-18:0) + diphosphate  (endoplasmic reticulum membrane)
   Genes: RHTO_01718

743. CDP-diacylglycerol syntase (1-18:2, 2-18:2), ER membrane (t_0306)
   phosphatidate (1-18:2, 2-18:2) + H+ + CTP <=> CDP-diacylglycerol (1-18:2, 2-18:2, 3-18:1) + diphosphate  (endoplasmic reticulum membrane)
   Genes: RHTO_01718

744. CDP-diacylglycerol syntase (1-18:2, 2-18:2), ER membrane (t_0309)
   phosphatidate (1-18:2, 2-18:2) + H+ + CTP <=> CDP-diacylglycerol (1-18:2, 2-18:2, 3-18:2) + diphosphate  (endoplasmic reticulum membrane)
   Genes: RHTO_01718

745. phosphatidate (1-18:2, 2-18:2) transport, lipid particle-ER membrane (t_1210)
   phosphatidate (1-18:2, 2-18:2) [lipid particle] <=> phosphatidate (1-18:2, 2-18:2) [endoplasmic reticulum membrane]

746. phosphatidate (1-18:2, 2-18:2) transport, ER membrane-mitochondrial membrane (t_1221)
   phosphatidate (1-18:2, 2-18:2) [endoplasmic reticulum membrane] <=> phosphatidate (1-18:2, 2-18:2) [mitochondrial membrane]

747. phosphatidate (1-18:2, 2-18:2) transport, ER membrane-Golgi membrane (t_1266)
   phosphatidate (1-18:2, 2-18:2) [endoplasmic reticulum membrane] <=> phosphatidate (1-18:2, 2-18:2) [Golgi membrane]

748. phosphatidate (1-18:2, 2-18:2) transport, ER membrane-vacuolar membrane (t_1302)
   phosphatidate (1-18:2, 2-18:2) [endoplasmic reticulum membrane] <=> phosphatidate (1-18:2, 2-18:2) [vacuolar membrane]

749. PA phosphatase (1-18:2, 2-18:2), vacuolar membrane (t_0227)
   phosphatidate (1-18:2, 2-18:2) + H2O => diglyceride (1-18:2, 2-18:2) + phosphate  (vacuolar membrane)
   Genes: RHTO_06122

750. phosphatidate (1-18:2, 2-18:2) transport, cell envelope-ER membrane (t_1383)
   phosphatidate (1-18:2, 2-18:2) [cell envelope] <=> phosphatidate (1-18:2, 2-18:2) [endoplasmic reticulum membrane]

751. ethanolaminephosphotransferase (1-18:2, 2-18:2), ER membrane (t_0429)
   diglyceride (1-18:2, 2-18:2) + CDP-ethanolamine => phosphatidylethanolamine (1-18:2, 2-18:2) + H+ + CMP  (endoplasmic reticulum membrane)
   Genes: RHTO_06571

752. PE methyltransferase (1-18:2, 2-18:2), ER membrane (t_0393)
   phosphatidylethanolamine (1-18:2, 2-18:2) + S-adenosyl-L-methionine => phosphatidyl-N-methylethanolamine (1-18:2, 2-18:2) + H+ + S-adenosyl-L-homocysteine  (endoplasmic reticulum membrane)
   Genes: RHTO_03783

753. phosphatidyl-N-methylethanolamine methyltransferase (1-18:2, 2-18:2), ER membrane (t_0402)
   phosphatidyl-N-methylethanolamine (1-18:2, 2-18:2) + S-adenosyl-L-methionine => phosphatidyl-N,N-dimethylethanolamine (1-18:2, 2-18:2) + H+ + S-adenosyl-L-homocysteine  (endoplasmic reticulum membrane)
   Genes: RHTO_03783

754. phosphatidyl-N,N-dimethylethanolamine methyltransferase (1-18:2, 2-18:2), ER membrane (t_0411)
   phosphatidyl-N,N-dimethylethanolamine (1-18:2, 2-18:2) + S-adenosyl-L-methionine => phosphatidylcholine (1-18:2, 2-18:2) + H+ + S-adenosyl-L-homocysteine  (endoplasmic reticulum membrane)
   Genes: RHTO_03783

755. PC phospholipase B (1-18:2, 2-18:2), ER membrane (t_0798)
   phosphatidylcholine (1-18:2, 2-18:2) + H2O => linoleate + 1-acylglycerophosphocholine (18:2) + H+  (endoplasmic reticulum membrane)
   Genes: RHTO_01001

756. LPC phospholipase B (18:2), ER membrane (t_0812)
   1-acylglycerophosphocholine (18:2) + H2O => linoleate + H+ + sn-glycero-3-phosphocholine  (endoplasmic reticulum membrane)
   Genes: RHTO_01001

757. 1-acylglycerophosphocholine (18:2) transport, ER membrane-lipid particle (t_1202)
   1-acylglycerophosphocholine (18:2) [endoplasmic reticulum membrane] <=> 1-acylglycerophosphocholine (18:2) [lipid particle]

758. phosphatidylcholine (1-18:2, 2-18:2) transport, ER membrane-lipid particle (t_1188)
   phosphatidylcholine (1-18:2, 2-18:2) [endoplasmic reticulum membrane] <=> phosphatidylcholine (1-18:2, 2-18:2) [lipid particle]

759. phosphatidylcholine (1-18:2, 2-18:2) transport, ER membrane-mitochondrial membrane (t_1248)
   phosphatidylcholine (1-18:2, 2-18:2) [endoplasmic reticulum membrane] <=> phosphatidylcholine (1-18:2, 2-18:2) [mitochondrial membrane]

760. phosphatidylcholine (1-18:2, 2-18:2) transport, ER membrane-cell envelope (t_1356)
   phosphatidylcholine (1-18:2, 2-18:2) [endoplasmic reticulum membrane] <=> phosphatidylcholine (1-18:2, 2-18:2) [cell envelope]

761. PC phospholipase B (1-18:2, 2-18:2), cell envelope (t_0807)
   phosphatidylcholine (1-18:2, 2-18:2) + H2O => 1-acylglycerophosphocholine (18:2) + linoleate + H+  (cell envelope)
   Genes: RHTO_04785

762. LPC phospholipase B (18:2), cell envelope (t_0814)
   1-acylglycerophosphocholine (18:2) + H2O => linoleate + H+ + sn-glycero-3-phosphocholine  (cell envelope)
   Genes: RHTO_04785

763. PC phospholipase D (1-18:2, 2-18:2), cell envelope (t_0871)
   phosphatidylcholine (1-18:2, 2-18:2) + H2O => phosphatidate (1-18:2, 2-18:2) + choline + H+  (cell envelope)
   Genes: RHTO_04526 or RHTO_05769

764. phosphatidylethanolamine (1-18:2, 2-18:2) transport, ER membrane-lipid particle (t_1197)
   phosphatidylethanolamine (1-18:2, 2-18:2) [endoplasmic reticulum membrane] <=> phosphatidylethanolamine (1-18:2, 2-18:2) [lipid particle]

765. PE phospholipase A2 (1-18:2, 2-18:2), lipid particle (t_1077)
   phosphatidylethanolamine (1-18:2, 2-18:2) + H2O => linoleate + 1-acylglycerophosphoethanolamine (18:2) + H+  (lipid particle)
   Genes: RHTO_07034

766. lysoPE (1-18:2) oleoyl-CoA acyltransferase, lipid particle (t_1061)
   1-acylglycerophosphoethanolamine (18:2) + oleoyl-CoA => phosphatidylethanolamine (1-18:2, 2-18:1) + CoA  (lipid particle)
   Genes: RHTO_07037

767. PE phospholipase A2 (1-18:2, 2-18:1), lipid particle (t_1073)
   phosphatidylethanolamine (1-18:2, 2-18:1) + H2O => 1-acylglycerophosphoethanolamine (18:2) + H+ + oleate  (lipid particle)
   Genes: RHTO_07034

768. lysoPE (1-18:2) linoleoyl-CoA acyltransferase, lipid particle (t_1065)
   linoleoyl-CoA + 1-acylglycerophosphoethanolamine (18:2) => phosphatidylethanolamine (1-18:2, 2-18:2) + CoA  (lipid particle)
   Genes: RHTO_07037

769. 1-acylglycerophosphoethanolamine (18:2) transport, ER membrane-lipid particle (t_1204)
   1-acylglycerophosphoethanolamine (18:2) [endoplasmic reticulum membrane] <=> 1-acylglycerophosphoethanolamine (18:2) [lipid particle]

770. phosphatidylethanolamine (1-18:2, 2-18:1) transport, ER membrane-lipid particle (t_1193)
   phosphatidylethanolamine (1-18:2, 2-18:1) [endoplasmic reticulum membrane] <=> phosphatidylethanolamine (1-18:2, 2-18:1) [lipid particle]

771. phosphatidylethanolamine (1-18:2, 2-18:2) transport, mitochondrial membrane-ER membrane (t_1239)
   phosphatidylethanolamine (1-18:2, 2-18:2) [mitochondrial membrane] <=> phosphatidylethanolamine (1-18:2, 2-18:2) [endoplasmic reticulum membrane]

772. phosphatidylethanolamine (1-18:2, 2-18:2) transport, Golgi membrane-ER membrane (t_1293)
   phosphatidylethanolamine (1-18:2, 2-18:2) [Golgi membrane] <=> phosphatidylethanolamine (1-18:2, 2-18:2) [endoplasmic reticulum membrane]

773. phosphatidylethanolamine (1-18:2, 2-18:2) transport, vacuolar membrane-ER membrane (t_1329)
   phosphatidylethanolamine (1-18:2, 2-18:2) [vacuolar membrane] <=> phosphatidylethanolamine (1-18:2, 2-18:2) [endoplasmic reticulum membrane]

774. phosphatidylethanolamine (1-18:2, 2-18:2) transport, ER membrane-cell envelope (t_1365)
   phosphatidylethanolamine (1-18:2, 2-18:2) [endoplasmic reticulum membrane] <=> phosphatidylethanolamine (1-18:2, 2-18:2) [cell envelope]

775. PE phospholipase B (1-18:2, 2-18:2), cell envelope (t_0820)
   phosphatidylethanolamine (1-18:2, 2-18:2) + H2O => linoleate + 1-acylglycerophosphoethanolamine (18:2) + H+  (cell envelope)
   Genes: RHTO_04785

776. LPE phospholipase B (18:2), cell envelope (t_0825)
   1-acylglycerophosphoethanolamine (18:2) + H2O => linoleate + H+ + sn-glycero-3-phosphoethanolamine  (cell envelope)
   Genes: RHTO_04785

777. cholinephosphotransferase (1-18:2, 2-18:2), ER membrane (t_0438)
   diglyceride (1-18:2, 2-18:2) + CDP-choline => phosphatidylcholine (1-18:2, 2-18:2) + H+ + CMP  (endoplasmic reticulum membrane)
   Genes: RHTO_00276

778. diglyceride (1-18:2, 2-18:2) transport, ER membrane-Golgi membrane (t_1257)
   diglyceride (1-18:2, 2-18:2) [endoplasmic reticulum membrane] <=> diglyceride (1-18:2, 2-18:2) [Golgi membrane]

779. dihydroxyacetone phosphate acyltransferase (18:2), ER membrane (t_0188)
   linoleoyl-CoA + dihydroxyacetone phosphate => acylglycerone phosphate (18:2) + CoA  (endoplasmic reticulum membrane)
   Genes: RHTO_03058

780. acyl dhap reductase (18:2), ER membrane (t_0192)
   acylglycerone phosphate (18:2) + H+ + NADPH => 1-acyl-sn-glycerol 3-phosphate (18:2) + NADP+  (endoplasmic reticulum membrane)
   Genes: RHTO_03193

781. 1-acyl-sn-glycerol-3-phosphate acyltransferase (1-16:0, 2-18:2), ER membrane (t_0198)
   linoleoyl-CoA + 1-acyl-sn-glycerol 3-phosphate (16:0) => phosphatidate (1-16:0, 2-18:2) + CoA  (endoplasmic reticulum membrane)
   Genes: RHTO_06718

782. PA phosphatase (1-16:0, 2-18:2), ER membrane (t_0216)
   phosphatidate (1-16:0, 2-18:2) + H2O => diglyceride (1-16:0, 2-18:2) + phosphate  (endoplasmic reticulum membrane)
   Genes: RHTO_04894

783. diacylglycerol acyltransferase (1-16:0, 2-18:2, 3-16:0), ER membrane (t_0234)
   diglyceride (1-16:0, 2-18:2) + palmitoyl-CoA => triglyceride (1-16:0, 2-18:2, 3-16:0) + CoA  (endoplasmic reticulum membrane)
   Genes: RHTO_00726 or RHTO_01962

784. DAG kinase (1-16:0, 2-18:2), ER membrane (t_0418)
   diglyceride (1-16:0, 2-18:2) + CTP => phosphatidate (1-16:0, 2-18:2) + H+ + CDP  (endoplasmic reticulum membrane)
   Genes: RHTO_06970

785. CDP-diacylglycerol syntase (1-16:0, 2-18:2), ER membrane (t_0287)
   phosphatidate (1-16:0, 2-18:2) + H+ + CTP <=> CDP-diacylglycerol (1-16:0, 2-18:2, 3-16:0) + diphosphate  (endoplasmic reticulum membrane)
   Genes: RHTO_01718

786. phosphatidate (1-16:0, 2-18:2) transport, lipid particle-ER membrane (t_1208)
   phosphatidate (1-16:0, 2-18:2) [lipid particle] <=> phosphatidate (1-16:0, 2-18:2) [endoplasmic reticulum membrane]

787. phosphatidate (1-16:0, 2-18:2) transport, ER membrane-mitochondrial membrane (t_1219)
   phosphatidate (1-16:0, 2-18:2) [endoplasmic reticulum membrane] <=> phosphatidate (1-16:0, 2-18:2) [mitochondrial membrane]

788. phosphatidate (1-16:0, 2-18:2) transport, ER membrane-Golgi membrane (t_1264)
   phosphatidate (1-16:0, 2-18:2) [endoplasmic reticulum membrane] <=> phosphatidate (1-16:0, 2-18:2) [Golgi membrane]

789. phosphatidate (1-16:0, 2-18:2) transport, ER membrane-vacuolar membrane (t_1300)
   phosphatidate (1-16:0, 2-18:2) [endoplasmic reticulum membrane] <=> phosphatidate (1-16:0, 2-18:2) [vacuolar membrane]

790. PA phosphatase (1-16:0, 2-18:2), vacuolar membrane (t_0225)
   phosphatidate (1-16:0, 2-18:2) + H2O => diglyceride (1-16:0, 2-18:2) + phosphate  (vacuolar membrane)
   Genes: RHTO_06122

791. phosphatidate (1-16:0, 2-18:2) transport, cell envelope-ER membrane (t_1381)
   phosphatidate (1-16:0, 2-18:2) [cell envelope] <=> phosphatidate (1-16:0, 2-18:2) [endoplasmic reticulum membrane]

792. ethanolaminephosphotransferase (1-16:0, 2-18:2), ER membrane (t_0427)
   diglyceride (1-16:0, 2-18:2) + CDP-ethanolamine => phosphatidylethanolamine (1-16:0, 2-18:2) + H+ + CMP  (endoplasmic reticulum membrane)
   Genes: RHTO_06571

793. PE methyltransferase (1-16:0, 2-18:2), ER membrane (t_0391)
   phosphatidylethanolamine (1-16:0, 2-18:2) + S-adenosyl-L-methionine => phosphatidyl-N-methylethanolamine (1-16:0, 2-18:2) + H+ + S-adenosyl-L-homocysteine  (endoplasmic reticulum membrane)
   Genes: RHTO_03783

794. phosphatidyl-N-methylethanolamine methyltransferase (1-16:0, 2-18:2), ER membrane (t_0400)
   phosphatidyl-N-methylethanolamine (1-16:0, 2-18:2) + S-adenosyl-L-methionine => phosphatidyl-N,N-dimethylethanolamine (1-16:0, 2-18:2) + H+ + S-adenosyl-L-homocysteine  (endoplasmic reticulum membrane)
   Genes: RHTO_03783

795. phosphatidyl-N,N-dimethylethanolamine methyltransferase (1-16:0, 2-18:2), ER membrane (t_0409)
   phosphatidyl-N,N-dimethylethanolamine (1-16:0, 2-18:2) + S-adenosyl-L-methionine => phosphatidylcholine (1-16:0, 2-18:2) + H+ + S-adenosyl-L-homocysteine  (endoplasmic reticulum membrane)
   Genes: RHTO_03783

796. PC phospholipase B (1-16:0, 2-18:2), ER membrane (t_0796)
   phosphatidylcholine (1-16:0, 2-18:2) + H2O => linoleate + H+ + 1-acylglycerophosphocholine (16:0)  (endoplasmic reticulum membrane)
   Genes: RHTO_01001

797. phosphatidylcholine (1-16:0, 2-18:2) transport, ER membrane-lipid particle (t_1186)
   phosphatidylcholine (1-16:0, 2-18:2) [endoplasmic reticulum membrane] <=> phosphatidylcholine (1-16:0, 2-18:2) [lipid particle]

798. phosphatidylcholine (1-16:0, 2-18:2) transport, ER membrane-mitochondrial membrane (t_1246)
   phosphatidylcholine (1-16:0, 2-18:2) [endoplasmic reticulum membrane] <=> phosphatidylcholine (1-16:0, 2-18:2) [mitochondrial membrane]

799. phosphatidylcholine (1-16:0, 2-18:2) transport, ER membrane-cell envelope (t_1354)
   phosphatidylcholine (1-16:0, 2-18:2) [endoplasmic reticulum membrane] <=> phosphatidylcholine (1-16:0, 2-18:2) [cell envelope]

800. PC phospholipase B (1-16:0, 2-18:2), cell envelope (t_0805)
   phosphatidylcholine (1-16:0, 2-18:2) + H2O => linoleate + H+ + 1-acylglycerophosphocholine (16:0)  (cell envelope)
   Genes: RHTO_04785

801. PC phospholipase D (1-16:0, 2-18:2), cell envelope (t_0869)
   phosphatidylcholine (1-16:0, 2-18:2) + H2O => phosphatidate (1-16:0, 2-18:2) + choline + H+  (cell envelope)
   Genes: RHTO_04526 or RHTO_05769

802. phosphatidylethanolamine (1-16:0, 2-18:2) transport, mitochondrial membrane-ER membrane (t_1237)
   phosphatidylethanolamine (1-16:0, 2-18:2) [mitochondrial membrane] <=> phosphatidylethanolamine (1-16:0, 2-18:2) [endoplasmic reticulum membrane]

803. phosphatidylethanolamine (1-16:0, 2-18:2) transport, Golgi membrane-ER membrane (t_1291)
   phosphatidylethanolamine (1-16:0, 2-18:2) [Golgi membrane] <=> phosphatidylethanolamine (1-16:0, 2-18:2) [endoplasmic reticulum membrane]

804. phosphatidylethanolamine (1-16:0, 2-18:2) transport, vacuolar membrane-ER membrane (t_1327)
   phosphatidylethanolamine (1-16:0, 2-18:2) [vacuolar membrane] <=> phosphatidylethanolamine (1-16:0, 2-18:2) [endoplasmic reticulum membrane]

805. phosphatidylethanolamine (1-16:0, 2-18:2) transport, ER membrane-cell envelope (t_1363)
   phosphatidylethanolamine (1-16:0, 2-18:2) [endoplasmic reticulum membrane] <=> phosphatidylethanolamine (1-16:0, 2-18:2) [cell envelope]

806. PE phospholipase B (1-16:0, 2-18:2), cell envelope (t_0818)
   phosphatidylethanolamine (1-16:0, 2-18:2) + H2O => linoleate + H+ + 1-acylglycerophosphoethanolamine (16:0)  (cell envelope)
   Genes: RHTO_04785

807. cholinephosphotransferase (1-16:0, 2-18:2), ER membrane (t_0436)
   diglyceride (1-16:0, 2-18:2) + CDP-choline => phosphatidylcholine (1-16:0, 2-18:2) + H+ + CMP  (endoplasmic reticulum membrane)
   Genes: RHTO_00276

808. diglyceride (1-16:0, 2-18:2) transport, ER membrane-Golgi membrane (t_1255)
   diglyceride (1-16:0, 2-18:2) [endoplasmic reticulum membrane] <=> diglyceride (1-16:0, 2-18:2) [Golgi membrane]

809. 1-acyl-sn-glycerol-3-phosphate acyltransferase (1-18:0, 2-18:2), ER membrane (t_0199)
   linoleoyl-CoA + 1-acyl-sn-glycerol 3-phosphate (18:0) => phosphatidate (1-18:0, 2-18:2) + CoA  (endoplasmic reticulum membrane)
   Genes: RHTO_06718